Uqcrc2 (MGI:MGI:1914253)
Organism: Mus musculus
Type: Gene Ontology causal activity model

Annotated activities:
- Uqcrc2 has protein binding; input Ypel4 [PMID 34354145]
Other statements:
- Uqcrc2 (located in mitochondrial inner membrane) [PMID 12865426]
- Uqcrc2 (located in mitochondrion (part of heart)) [PMID 17376863]
- Uqcrc2 (located in mitochondrion) [PMID 16120479]
- Uqcrc2 (part of respiratory chain complex III) [PMID 24154540]